MNXR147878: Cysteine hydrogen-sulfide-lyase (adding HCN)

Reaction: 3-cyano-L-alanine + hydrogen sulfide + H(+) = hydrogen cyanide + cysteine
Mass and charge balanced.
EC numbers: 4.4.1.9 (L-3-cyanoalanine synthase)

The same reaction in each source database:
- ModelSEED rxn02041 (Cysteine hydrogen-sulfide-lyase (adding HCN); R02846): HCN + Cysteine = H+ + H2S + L-3-Cyanoalanine
